# Targets of SET5

Organism: Saccharomyces cerevisiae S288C
Source: Saccharomyces Genome Database

Repressed targets (4):
- HHF1 (YBR009C), histone H4
- YGL262W, uncharacterized protein
- COS12 (YGL263W), Cos12p
- HHF2 (YNL030W), histone H4

Regulator gene: YHR207C, S-adenosylmethionine-dependent methyltransferase
